Text mining of the figure suggests these Homo sapiens genes: MIR4534, DANCR, EGFR, MIR1322, PTEN, LINC00460, CCL20, SNHG25, EZH2, PAM

Caption: ncRNAs promote PCa growth through the PAM signaling pathway. This figure illustrates that ncRNAs associated with the PAM signaling pathway promote PCa growth through regulating apoptosis, autophagy, and cell cycle. Blue represents the role of suppressing the PAM signaling pathway. Red represents roles that facilitate the PAM signaling pathway. Cyan color represents an association with autophagy, purple color represents an association with apoptosis, and light red color represents an association with the cell cycle
Paper: Exploring the roles of ncRNAs in prostate cancer via the PI3K/AKT/mTOR signaling pathway. Rongwang Guo, et al. Front Immunol. 2025;16(NA). PMC11959002, F3
Pathway figure: ncRNAs promote PCa growth through the PAM signaling pathway
